# Picein
KEGG compound C10720

## Properties
* Formula: C14H18O7
* Exact mass: 298.1053
* Mol weight: 298.29

## Cross-references
* CAS: 530-14-3
* PubChem: 12903
* ChEBI: 8199
* KNApSAcK: C00002707
* J-GLOBAL: J6.697D
